MNXR121810: GDP-Man:Man3GlcNAc2-PP-Dol alpha-1,2-mannosyltransferase

Reaction: 2 GDP + 2 H(+) + alpha-D-Man-(1->2)-alpha-D-Man-(1->2)-alpha-D-Man-(1->3)-[alpha-D-Man-(1->6)]-beta-D-Man-(1->4)-beta-D-GlcNAc-(1->4)-alpha-D-GlcNAc-diphosphodolichol = 2 GDP-alpha-D-mannose + alpha-D-Man-(1->3)-[alpha-D-Man-(1->6)]-alpha-D-Man-(1->4)-beta-D-GlcNAc-(1->4)-alpha-D-GlcNAc-diphosphodolichol
Mass and charge balanced.
EC numbers: 2.4.1.131 (GDP-Man:Man3GlcNAc2-PP-dolichol alpha-1,2-mannosyltransferase)

The same reaction in each source database:
- MetaCyc RXN-5464: 2 GDP-alpha-D-mannose + alpha-D-Man-(1->3)-[alpha-D-Man-(1->6)]-alpha-D-Man-(1->4)-beta-D-GlcNAc-(1->4)-alpha-D-GlcNAc-diphosphodolichol => alpha-D-Man-(1->2)-alpha-D-Man-(1->2)-alpha-D-Man-(1->3)-[alpha-D-Man-(1->6)]-beta-D-Man-(1->4)-beta-D-GlcNAc-(1->4)-alpha-D-GlcNAc-diphosphodolichol + 2 GDP + 2 H+
- ModelSEED rxn24085 (GDP-Man:Man3GlcNAc2-PP-Dol alpha-1,2-mannosyltransferase; ALG11; ALG11 mannosyltransferase; At2G40190 (gene name); GDP-D-mannose:D-Man-alpha-(1->3)-[D-Man-alpha-(1->6)]-D-Man-beta-(1->4)-D-GlcNAc-beta-(1->4)-D-GlcNAc-diphosphodolichol alpha-1,2-mannosyltransferase; GDP-mannose:glycolipid 1,2-alpha-D-mannosyltransferase; GDP-mannose:glycolipid 2-alpha-D-mannosyltransferase; LEW3 (gene name); RXN-5464.c; galactomannan deficiency protein 3; glycolipid 2-alpha-mannosyltransferase; gmd3 (gene name)): 2 GDP-mannose + CPD-5162 = 2 GDP + CPD-5164
- ModelSEED rxn24086 (GDP-Man:Man3GlcNAc2-PP-Dol alpha-1,2-mannosyltransferase; ALG11; ALG11 mannosyltransferase; At2G40190 (gene name); GDP-D-mannose:D-Man-alpha-(1->3)-[D-Man-alpha-(1->6)]-D-Man-beta-(1->4)-D-GlcNAc-beta-(1->4)-D-GlcNAc-diphosphodolichol alpha-1,2-mannosyltransferase; GDP-mannose:glycolipid 1,2-alpha-D-mannosyltransferase; GDP-mannose:glycolipid 2-alpha-D-mannosyltransferase; LEW3 (gene name); RXN-5464.r; galactomannan deficiency protein 3; glycolipid 2-alpha-mannosyltransferase; gmd3 (gene name)): 2 GDP-mannose + CPD-5162 = 2 GDP + CPD-5164
